ISW2 (SGD:S000005831)
Organism: Saccharomyces cerevisiae S288C
Type: Gene Ontology causal activity model

Annotated activities:
- ISW2 has DNA translocase activity [direct assay: PMID 19203228]
- ISW2 has centromeric DNA binding [direct assay: PMID 23468649]
- ISW2 has chromatin binding [direct assay: PMID 16227570]
- ISW2 acts in rDNA heterochromatin formation [mutant phenotype: PMID 17689493]
- ISW2 acts in chromatin remodeling [direct assay: PMID 16227570]
- ISW2 acts in negative regulation of antisense RNA transcription [genetic interaction: PMID 18075583]
- ISW2 acts in termination of RNA polymerase II transcription [genetic interaction: PMID 12504018]
- ISW2 acts in subtelomeric heterochromatin formation [mutant phenotype: PMID 14673157]
- ISW2 acts in negative regulation of transcription by RNA polymerase II (part of cellular response to pheromone) [mutant phenotype: PMID 12624196]
- ISW2 has single-stranded DNA binding [direct assay: PMID 19203228]
Other statements:
- ISW2 (located in nuclear microtubule) [direct assay: PMID 10620773]
- ISW2 (located in nucleus) [high throughput direct assay: PMID 22842922]
- ISW2 (part of CHRAC) [direct assay: PMID 14673157]